Reaction: D-Gluconate <-> H2O + 2-Dehydro-3-deoxy-D-gluconate (SABIO-RK)

Halobacterium volcanii: xylonate dehydratase (EC 4.2.1.82).
  - D-Gluconate => 2-Dehydro-3-deoxy-D-gluconate + H2O; pH 7.5, 42 °C; Km(D-Gluconate) 0.0004 ± 5e-05 M, specific enz. activity 1.833e-05 ± 1.667e-06 katal g^-1, concentration(D-Gluconate) 0 to 0.005 M
Sulfolobus solfataricus: gluconate dehydratase (EC 4.2.1.39).
  - D-Gluconate => 2-Dehydro-3-deoxy-D-gluconate + H2O; rate law Michaelis-Menten; pH 7, 78 °C; Km(D-Gluconate) 0.00045 ± 3e-05 M, Vmax 2.5e-06 ± 1.667e-07 mol s^-1 g^-1, concentration(D-Gluconate) 0.0001 to 0.04 M, kcat 12.67 s^-1, kcat/Km(D-Gluconate) 2.833e+04 M^-1 s^-1
Sulfolobus solfataricus: gluconate dehydratase (EC 4.2.1.39). Source: Gluconate dehydratase from the promiscuous Entner-Doudoroff pathway in Sulfolobus solfataricus (PMID 15474024).
  - D-Gluconate => H2O + 2-Dehydro-3-deoxy-D-gluconate; pH 6, 70 °C; kcat/Km(D-Gluconate) 6650 M^-1 s^-1, kcat 10.4 ± 0.2 s^-1, concentration(D-Gluconate) 0.005 M, Km(D-Gluconate) 0.00157 ± 8e-05 M